Organism: Arabidopsis thaliana
Source: PlantGSEA

Genes (35):
- PGK1 (phosphoglycerate kinase 1)
- RBCS3B (Ribulose bisphosphate carboxylase (small chain) family protein)
- FBA1 (fructose-bisphosphate aldolase 1)
- RBCS1B (Ribulose bisphosphate carboxylase (small chain) family protein)
- TPI (triosephosphate isomerase)
- AT2G45290 (Transketolase)
- FBA7 (Aldolase superfamily protein)
- AT1G63290 (Aldolase-type TIM barrel family protein)
- TIM (triosephosphate isomerase)
- FBA6 (Aldolase superfamily protein)
- FBA8 (Aldolase superfamily protein)
- RSW10 (Ribose 5-phosphate isomerase, type A protein)
- SBPASE (sedoheptulose-bisphosphatase)
- AT3G60750 (Transketolase)
- EMB3119 (Ribose 5-phosphate isomerase, type A protein)
- RPI2 (ribose-5-phosphate isomerase 2)
- HCEF1 (high cyclic electron flow 1)
- AT3G01850 (Aldolase-type TIM barrel family protein)
- GAPB (glyceraldehyde-3-phosphate dehydrogenase B subunit)
- AT1G18270 (ketose-bisphosphate aldolase class-II family protein)
- rbcL (ribulose-1,5-bisphosphate carboxylase/oxygenase large subunit)
- FBA4 (Aldolase superfamily protein)
- PGK (phosphoglycerate kinase)
- AT1G56190 (Phosphoglycerate kinase family protein)
- FBA5 (Aldolase superfamily protein)
- FBA2 (fructose-bisphosphate aldolase 2)
- PRK (phosphoribulokinase)
- PDE345 (Aldolase superfamily protein)
- RBCS2B (Ribulose bisphosphate carboxylase (small chain) family protein)
- AT5G64380 (Inositol monophosphatase family protein)
- GAPA-2 (glyceraldehyde 3-phosphate dehydrogenase A subunit 2)
- FBP (Inositol monophosphatase family protein)
- GAPA (glyceraldehyde 3-phosphate dehydrogenase A subunit)
- RBCS1A (ribulose bisphosphate carboxylase small chain 1A)
- RPE (D-ribulose-5-phosphate-3-epimerase)

Gene list: CALVIN-BENSON-BASSHAM_CYCLE
Calvin-Benson-Bassham cycle
Collection: other
